Outline of the MR study
Causal Relationships Between Gastroesophageal Reflux Disease and Myocardial Infarction: Insights From Univariable and Multivariable Mendelian Randomization Analyses. Xiaoya Zheng, et al. Ann Hum Genet. 2025 Jul 28;90(1). PMC12698889, F1

Outline of the MR study. Two phases of analysis made up this MR research. In Phase 1, UVMR estimates of the causal connections between GERD and MI indicate that MI risk may be causally increased by higher GERD. In Phase 2, to find 12 candidate mediators that might underlie the pathways between GERD and MI, two‐step MR was used. The mediation effects and proportions for qualified mediators were then evaluated. MR, Mendelian randomization; MVMR, multivariable Mendelian randomization; SNPs, single nucleotide polymorphisms; UKBB, UK Biobank; UVMR, univariable Mendelian randomization. Source: The figure was created with Figdraw.com
